Identification, expression, alternative splicing and functional analysis of pepper WRKY gene family in response to biotic and abiotic stresses
Identification, expression, alternative splicing and functional analysis of pepper WRKY gene family in response to biotic and abiotic stresses. Jingyuan Zheng, et al. PLoS One. 2019;14(7):e0219775. PMC6645504, F7

Eight CaWRKY genes (CaWRKY25/28/45, CaWRKY41/48 and CaWRKY33/38/47) are included. The pathway map was download from the KEGG database (https://www.kegg.jp/).

Automatic matches of the figure's words to Homo sapiens gene names (unchecked): GNE, DCD, PLAT, RPS2, HSP90AB1, ADH5, SDR39U1, TRAP1, NOS3, HSP90B1, NOS1, NOS2, RPS4X, SERPINA4
